Organism: Homo sapiens

Regulation collected from pathway and interaction resources:
- AR (Androgen receptor) regulates transcription of [this gene product] [HTRIdb; PMID 20610535]
- FOXP3 (Forkhead box protein P3) regulates transcription of [this gene product] [HTRIdb; PMID 20554955]
- Transcription factors without a cited paper, each regulates transcription of [this gene product]: JUN [JASPAR, RegNetwork, TRED, DoRothEA confidence C]
- hsa-miR-1178-3p targets the mRNA of [this gene product] [miRTarBase; PMID 35813866]

Intercellular roles and location: intracellular, plasma membrane, receptor, transmembrane, transporter

Target: SLC38A6
Identifier: Q8IZM9
Protein name: Solute carrier family 38 member 6